allantoin degradation to ureidoglycolate II (ammonia producing)

Organism: Arabidopsis thaliana
Source: AraCyc 15.0

Identifier: PWY-5698
Pathway class: Allantoin Degradation
Evidence: experimental
References: PMID 18065556, 16496096

Summary:
The ureides allantoin and allantoate are the major nitrogenous compounds synthesized in root nodules of ureide exporting legumes, such as soybean, during nitrogen fixation. Synthesized ureides are transported from root nodules via the xylem to shoots, where they are rapidly degraded. The products of ureide catabolism are re-assimilated and utilized in nitrogen metabolism. 

Allantoin is also produced from purine nucleotides degradation I (plants) in all plants. Four molecules of ammonium are released from allantoin during its further breakdown, making the nitrogen stored in the ring of the purine bases accessible for anabolic reactions. Purine and allantoin degradation and nitrogen remobilization are important processes during senescence when the great majority of nitrogen stored in the leaves is exported to sustain flowering and seed or storage organ development [PMID 18065556].

There is some uncertainty about the ureide degradation pathway in plants, since several routes are possible. The general scheme of the pathway is the degradation of S-allantoin via allantoate to S-ureidoglycolate, which is degraded further into glyoxylate. However, there are two possible routes leading from allantoate to S-ureidoglycolate, and there are two possible routes from S-ureidoglycolate to glyoxylate : each of these two steps can be performed by enzyme(s) that liberate the nitrogen as either ammonia or urea.

So far, the limited literature information regarding ureide degradation in Arabidopsis only supports the ammonia-producing pathway from allantoate to S-ureidoglycolate. For a complete picture of allantoin degradation in other plants, see PlantCyc.

Reaction steps:
1. (S)-(+)-allantoin + H2O => H+ + allantoate (EC 3.5.2.5; ALLANTOINASE-RXN)
   enzyme: allantoinase, encoded by AT4G04955.1; evidence: experimental, PMID 14976234
   enzyme: allantoinase, encoded by AT4G04955.1; evidence: experimental, PMID 14976234. Note: A cDNA encoding the enzyme allantoinase (allantion amidohydrolase) was isolated screening a cDNA library of black locust (Robinia pseudacacia) seedlings and used for the identification of a homologue in Arabidopsis thaliana. The function of the enzyme was confirmed via genetic complementation of a yeast mutant deficient in allantoin hydrolysis. In addition the function of the gene was confirmed by a T-DNA insertion mutant of Arabidopsis being unable to mobilize allantoin (no allantoinase activity) [PMID 14976234].
2. 2 H+ + allantoate + H2O => S-ureidoglycine + ammonium + CO2 (EC 3.5.3.9; ALLANTOATE-DEIMINASE-RXN)
   enzyme: allantoate amidohydrolase, encoded by AtAAH (AT4G20070.1); cofactors: Mn2+; evidence: experimental, PMID 16496096, 18065556
3. S-ureidoglycine + H2O => S-ureidoglycolate + ammonium (EC 3.5.3.26; URUR-RXN)
   enzyme: ureidoglycine aminohydrolase, encoded by UGlyAH (AT4G17050); cofactors: Mn2+; located in endoplasmic reticulum; evidence: computational, experimental, PMID 19935661
   enzyme: S-ureidoglycine aminohydrolase, encoded by AT4G17050.1; evidence: computational

Genes (3): ALN, AAH, UGLYAH
